Compound: Cadmium chloride
KEGG compound C15233

Properties:
- Formula: CdCl2
- Exact mass: 183.8411
- Mol weight: 183.32

Cross-references:
- CAS: 10108-64-2
- PubChem: 17396230
- NIKKAJI: J3.116J
